# PRR4
Organism: Homo sapiens
Identifier: Q16378
Protein name: Proline-rich protein 4

Regulation collected from pathway and interaction resources:
1. FOXP3 (Forkhead box protein P3) regulates transcription of PRR4 [HTRIdb; PMID 20554955]

Intercellular roles and location: ecm, extracellular, secreted